Target: Growth/differentiation factor receptors
Class: catalytic receptor
Family: RSTK functional heteromers
Subunits: bone morphogenetic protein receptor type IA|activin A receptor type 1B|transforming growth factor beta receptor 1|bone morphogenetic protein receptor type IB|activin A receptor type 1C|activin A receptor type 2A|activin A receptor type 2B|bone morphogenetic protein receptor type 2

Ligands:
Endogenous: growth/differentiation factor-1 [GDF1] (agonist; human)
Endogenous: growth/differentiation factor-10 [GDF10] (agonist; human)
Endogenous: growth/differentiation factor-3 [GDF3] (agonist; human)
Endogenous: growth/differentiation factor-7 [GDF7] (agonist, non-selective; human)
Endogenous: growth/differentiation factor-9 [GDF9] (agonist; human)

Rank order of potency: Smad1, Smad5, Smad8 (Human)